Pathway: fatty acid biosynthesis
Organism: Vibrio campbellii (strain ATCC BAA-1116)

Class: Lipid metabolism

Member: Acyl carrier protein, gene acpP (VIBHAR_02907), UniProt A7MZU3
  Location: Cytoplasm
  Function: Carrier of the growing fatty acid chain in fatty acid biosynthesis.
  Evidence for the pathway: by sequence model
Member: 3-hydroxydecanoyl-[acyl-carrier-protein] dehydratase, gene fabA (VIBHAR_02332), UniProt A7N0M3, EC 4.2.1.59, 5.3.3.14
  a (3R)-hydroxyacyl-[ACP] = a (2E)-enoyl-[ACP] + H2O [RHEA:13097]
  (3R)-hydroxydecanoyl-[ACP] = (2E)-decenoyl-[ACP] + H2O [RHEA:41860]
  (2E)-decenoyl-[ACP] = (3Z)-decenoyl-[ACP] [RHEA:23568]
  Location: Cytoplasm
  Function: Necessary for the introduction of cis unsaturation into fatty acids. Catalyzes the dehydration of (3R)-3-hydroxydecanoyl-ACP to E-(2)-decenoyl-ACP and then its isomerization to Z-(3)-decenoyl-ACP. Can catalyze the dehydratase reaction for beta-hydroxyacyl-ACPs with saturated chain lengths up to 16:0, being most active on intermediate chain length.
  Evidence for the pathway: by sequence model
